Increase, Cell Proliferation leads to Lung cancer
Key event relationship 1967, AOP-Wiki
Upstream event: Increase, Cell Proliferation
Downstream event: Lung cancer

Part of:
- Frustrated phagocytosis-induced lung cancer (AOP 303)
- Interaction with lung resident cell membrane components leads to lung cancer (AOP 451)